Curated chemical-gene interactions, Comparative Toxicogenomics Database (part 1 of 2)
Organism: Homo sapiens

The compound results in increased expression of mRNA:
- BMP4, CCND1, CREB1, CTNNB1, EGF, FZD3, FZD5, GSK3B, LEF1, MKI67, MYC, TGFB1, TGFB2, VEGFA (PMID 34070360)
- ABCA1, ABCG1, ACOX1, APOA1, APOB, CPT1A, CYP7A1, LDLR, LPL, NR1H3, PPARA, UCP2, UCP3 (PMID 24286368)
- ACTL10, BIVM-ERCC5, GRIN2C, MUC20, SELE, SPDYE2 (PMID 34858524)
- IFI16, IFIH1, IFIT2, IFIT3, NOD1, STAT1 (PMID 39084503)
- AMY1A, AQP5, CAT, GPX1, SOD1 (PMID 32714076)
- BAX, CASP3, CASP9, MAP1LC3A, TP53 (PMID 28987792)
- TIMP1, TIMP2 (PMID 22246470)
- ATG5 (PMID 36881089)
- CASP12 (PMID 32730909)
- IL10 (PMID 12398919)

The compound results in decreased expression of mRNA:
- ACACA, DGAT1, DGAT2, FASN, HMGCR, PPARG, SREBF1, SREBF2 (PMID 24286368)
- C16orf46, EFHD1, GABRP, LY75-CD302, RGS9, SPARCL1, SPDYE2B, TUBA1A (PMID 34858524)
- CLDN2, CLDN3, CLDN4, CLDN5, MMP2, MMP9 (PMID 22246470)
- BCL2, CAT, GPX1, SOD1 (PMID 28987792)
- CD274, CDK4, NOD2, RIPK2 (PMID 39084503)
- SNAI1, SNAI2, TWIST1, ZEB1 (PMID 35774120)
- MYC, SP1, TERT (PMID 25282637)
- CXCR4 (PMID 31746344)
- FURIN (PMID 34671211)
- NFKB1 (PMID 36881089)
- STAT1 (PMID 32451092)

The compound affects the expression of mRNA:
- APOH, BCL2A1, CAV1, CDKN1A, CHAC1, DDIT3, DHRS2, FAIM2, FEM1B, FOXO3, GDF15, HRK, ICAM1, IFI6, IL1A, IL6, LCN2, MAPK8, NGFR, NUPR1, PPP1R15A, S100A9, TLR2, TNFAIP3, TNFRSF9, TXNIP, UNC5B, VAV3, VIL1, XDH (PMID 28099944)
- ATG12, MAP1LC3B, MTOR, NANOG, POU5F1, SIRT1, SOX2, TP53 (PMID 36881089)
- BMP2, IGF1 (PMID 34070360)

The compound results in decreased expression of protein:
- ACACA, FASN, MMP2, MMP9, SNAI1, SNAI2, SREBF1, VIM (PMID 35732609)
- BCL2, BCL2L1, BID, XIAP (PMID 21310227)
- BIRC5, CDKN1A, ERBB2, TUBA1B (PMID 33948356)
- CLDN2, CLDN3, CLDN4, CLDN5 (PMID 22246470)
- CD274, NFKB1 (PMID 39084503)
- MYC, SP1 (PMID 25282637)
- ADAM17 (PMID 36558177)
- BSG (PMID 36574092)
- CCNA2 (PMID 32451092)
- CCND1 (PMID 21196698)
- CDH2 (PMID 35774120)
- CTNNB1 (PMID 34858524)
- CXCR4 (PMID 31746344)
- FURIN (PMID 34671211)
- ITGB1 (PMID 28068557)

The compound results in increased phosphorylation of protein:
- GSK3B, MAP2K1, MAP2K2, MTOR, RPS6KB1 (PMID 34070360)
- ATM, ATR, CHEK2 (PMID 32451092)
- AKT1 (PMID 33948356)
- MAPK8 (PMID 28099944)
- MAPT (PMID 33184027)

The compound results in increased expression of protein:
- BAD, BAX (PMID 21310227)
- CASP8, TNFRSF25 (PMID 23941773)
- TIMP1, TIMP2 (PMID 22246470)
- CDH1 (PMID 35732609)
- CDKN1A (PMID 21196698)
- STAT1 (PMID 39084503)

The compound results in increased secretion of protein:
- CXCL8, IL10, IL1B, IL6, TNF (PMID 19051361)
- GDNF, TGFB2, TGFB3, VEGFD (PMID 34070360)

The compound results in decreased phosphorylation of protein:
- CDK2, MAPK1, MAPK3 (PMID 32451092)
- NFKBIA (PMID 31746344)
- PTK2 (PMID 36299321)
- RB1 (PMID 21196698)

The compound results in increased cleavage of protein:
- CASP3, CASP9, PARP1 (PMID 21196698)
- CASP1 (PMID 23941773)
- CASP12 (PMID 32730909)

The compound results in increased activity of protein:
- CASP3, CASP8, CASP9 (PMID 21310227)
- SP1, SP3 (PMID 19051361)

The compound affects the expression of protein:
- ICAM1, IL2RA, TFRC (PMID 12398919)
- CAV1 (PMID 28099944)

The compound results in decreased secretion of protein:
- IFNG, IL4, IL5 (PMID 19051361)
- IL2 (PMID 12398919)

The compound results in decreased activity of protein:
- MMP2, MMP9 (PMID 36299321)

The compound binds to protein:
- PIK3CG (PMID 33014856)
- PRKAG1 (PMID 24286368)

The compound affects the metabolism of polyA tail:
- SP1, TUBA1B (PMID 33948356)

The compound affects the localization of protein:
- BAX (PMID 21933677)

The compound affects the expression of protein alternative form:
- PTPRC (PMID 12398919)

The compound affects the phosphorylation of protein:
- SIRT1 (PMID 36881089)

Interactions in context:
- the compound inhibits the reaction [Cycloheximide results in decreased stability of ADAM17 protein] (PMID 36558177)
- the compound inhibits the reaction [AGT protein results in increased expression of IL1B protein] (PMID 36731150)
- the compound inhibits the reaction [AGT protein results in increased expression of IL6 protein] (PMID 36731150)
- the compound inhibits the reaction [AGT protein results in increased expression of KDR protein] (PMID 36731150)
- the compound inhibits the reaction [AGT protein results in increased expression of NOS3 protein] (PMID 36731150)
- the compound inhibits the reaction [AGT protein results in increased expression of PECAM1 protein] (PMID 36731150)
- the compound inhibits the reaction [AGT protein results in increased expression of TNF protein] (PMID 36731150)
- the compound inhibits the reaction [AGT protein results in increased expression of VEGFA protein] (PMID 36731150)
- the compound inhibits the reaction [pyrrolidine dithiocarbamic acid inhibits the reaction [[Dexamethasone co-treated with ascorbate-2-phosphate co-treated with beta-glycerophosphoric acid] results in increased activity of ALPL protein]] (PMID 34575692)
- the compound inhibits the reaction [Hydrogen Peroxide results in decreased expression of AMY1A mRNA] (PMID 32714076)
- the compound inhibits the reaction [Hydrogen Peroxide results in decreased secretion of AMY1A protein] (PMID 32714076)
- the compound inhibits the reaction [Hydrogen Peroxide results in decreased expression of AQP5 mRNA] (PMID 32714076)
- Acetylcysteine inhibits the reaction [the compound results in increased expression of BAD protein] (PMID 21310227)
- Acetylcysteine inhibits the reaction [the compound results in increased expression of BAX protein] (PMID 21310227)
- [the compound co-treated with apatinib] results in increased expression of BAX protein (PMID 33014856)
- [the compound results in increased expression of FOXO3 protein] which results in increased expression of BAX protein (PMID 28099944)
- Acetylcysteine inhibits the reaction [the compound results in decreased expression of BCL2 protein] (PMID 21310227)
- [the compound co-treated with apatinib] results in decreased expression of BCL2 protein (PMID 33014856)
- Acetylcysteine inhibits the reaction [the compound results in decreased expression of BCL2L1 protein] (PMID 21310227)
- the compound inhibits the reaction [Hydrogen Peroxide results in decreased expression of BCL3 mRNA] (PMID 32714076)
- the compound inhibits the reaction [pyrrolidine dithiocarbamic acid inhibits the reaction [[Dexamethasone co-treated with ascorbate-2-phosphate co-treated with beta-glycerophosphoric acid] results in increased expression of BGLAP mRNA]] (PMID 34575692)
- Acetylcysteine inhibits the reaction [the compound results in decreased expression of BID protein] (PMID 21310227)
- N-(2-(4-bromocinnamylamino)ethyl)-5-isoquinolinesulfonamide inhibits the reaction [the compound results in increased expression of BMP4 mRNA] (PMID 34070360)
- PSB603 inhibits the reaction [the compound results in increased expression of BMP4 mRNA] (PMID 34070360)
- ZM 241385 inhibits the reaction [the compound results in increased expression of BMP4 mRNA] (PMID 34070360)
- the compound inhibits the reaction [Lipopolysaccharides results in increased expression of CASP1 mRNA] (PMID 28962083)
- Acetylcysteine inhibits the reaction [the compound results in increased activity of CASP3 protein] (PMID 21310227)
- [the compound co-treated with apatinib] results in decreased expression of CASP3 protein (PMID 33014856)
- [the compound co-treated with apatinib] results in increased cleavage of CASP3 protein (PMID 33014856)
- the compound inhibits the reaction [Hydrogen Peroxide results in increased expression of CASP3 mRNA] (PMID 32714076)
- [Doxorubicin co-treated with the compound] results in increased cleavage of CASP3 protein (PMID 35186504)
- Acetylcysteine inhibits the reaction [the compound results in increased activity of CASP8 protein] (PMID 21310227)
- Acetylcysteine inhibits the reaction [the compound results in increased activity of CASP9 protein] (PMID 21310227)
- [[the compound results in increased expression of CAV1 protein] which results in decreased expression of DUSP5 protein] which results in increased phosphorylation of MAPK8 protein (PMID 28099944)
- the compound inhibits the reaction [Lipopolysaccharides results in increased expression of CCL2 mRNA] (PMID 28962083)
- [Cisplatin co-treated with the compound] results in decreased expression of CCND1 protein (PMID 33520990)
- [immune checkpoint inhibitor BMS-1 co-treated with the compound] results in decreased expression of CD274 mRNA (PMID 39084503)
- immune checkpoint inhibitor BMS-1 promotes the reaction [the compound results in decreased expression of CD274 protein] (PMID 39084503)
- [Doxorubicin co-treated with the compound] results in increased expression of CDH1 protein (PMID 35186504)
- thymoquinone promotes the reaction [the compound results in increased expression of CDH1 protein] (PMID 35774120)
- [Doxorubicin co-treated with the compound] results in decreased expression of CDH2 protein (PMID 35186504)
- thymoquinone promotes the reaction [the compound results in decreased expression of CDH2 protein] (PMID 35774120)
- [Cisplatin co-treated with the compound] results in increased expression of CDKN1BA protein (PMID 33520990)
- the compound inhibits the reaction [[Dexamethasone co-treated with Insulin co-treated with Indomethacin co-treated with 1-Methyl-3-isobutylxanthine] results in increased expression of CEBPA mRNA] (PMID 34575692)
- the compound inhibits the reaction [pyrrolidine dithiocarbamic acid inhibits the reaction [[Dexamethasone co-treated with ascorbate-2-phosphate co-treated with beta-glycerophosphoric acid] results in increased expression of COL1A1 mRNA]] (PMID 34575692)
- the compound inhibits the reaction [Lipopolysaccharides results in increased phosphorylation of CREB1 protein] (PMID 30269738)
- N-(2-(4-bromocinnamylamino)ethyl)-5-isoquinolinesulfonamide inhibits the reaction [the compound results in increased expression of CREB1 mRNA] (PMID 34070360)
- PSB603 inhibits the reaction [the compound results in increased expression of CREB1 mRNA] (PMID 34070360)
- ZM 241385 inhibits the reaction [the compound results in increased expression of CREB1 mRNA] (PMID 34070360)
- the compound inhibits the reaction [IL1B protein results in increased secretion of CXCL5 protein] (PMID 19056796)
- 4-methyl-N1-(3-phenylpropyl)benzene-1,2-diamine promotes the reaction [the compound results in decreased expression of CXCR4 protein] (PMID 31746344)
- the compound results in increased expression of and results in increased secretion of EGF protein (PMID 34070360)
- the compound inhibits the reaction [[Dexamethasone co-treated with Insulin co-treated with Indomethacin co-treated with 1-Methyl-3-isobutylxanthine] results in increased expression of FABP4 mRNA] (PMID 34575692)
- the compound results in increased expression of and results in increased secretion of FGF6 protein (PMID 34070360)
- the compound binds to and results in decreased phosphorylation of FGFR2 protein (PMID 32451092)
- the compound results in decreased phosphorylation of and affects the localization of FOXO3 protein (PMID 28099944)
- pyrazolanthrone inhibits the reaction [the compound results in decreased phosphorylation of and affects the localization of FOXO3 protein] (PMID 28099944)
- the compound inhibits the reaction [erastin results in increased expression of GSK3B protein] (PMID 38014886)
- the compound inhibits the reaction [Lipopolysaccharides results in increased expression of ICAM1 mRNA] (PMID 21607289)
- the compound inhibits the reaction [TNF protein results in increased expression of ICAM1 mRNA] (PMID 21607289)
- the compound inhibits the reaction [TNF protein results in increased expression of ICAM1 protein] (PMID 21607289)
- immune checkpoint inhibitor BMS-1 promotes the reaction [the compound results in increased expression of IFIH1 mRNA] (PMID 39084503)
- the compound results in increased expression of and results in increased secretion of IGF1 protein (PMID 34070360)
- the compound inhibits the reaction [Lipopolysaccharides results in increased expression of IL10 mRNA] (PMID 28962083)
- the compound results in increased expression of and results in increased secretion of IL10 protein (PMID 12398919)
- the compound inhibits the reaction [Lipopolysaccharides results in increased expression of IL18 mRNA] (PMID 28962083)
- the compound inhibits the reaction [IL1B protein results in increased abundance of Dinoprostone] (PMID 24346509)
- the compound inhibits the reaction [IL1B protein results in increased abundance of Nitric Oxide] (PMID 24346509)
- the compound inhibits the reaction [IL1B protein results in increased expression of IL6 mRNA] (PMID 24346509)
- the compound inhibits the reaction [IL1B protein results in increased expression of MMP13 mRNA] (PMID 24346509)
- the compound inhibits the reaction [IL1B protein results in increased expression of MMP1 mRNA] (PMID 19056796)
- the compound inhibits the reaction [IL1B protein results in increased expression of MMP1 protein] (PMID 19056796)
- the compound inhibits the reaction [IL1B protein results in increased expression of MMP3 mRNA] (PMID 19056796)
- the compound inhibits the reaction [IL1B protein results in increased expression of MMP3 protein] (PMID 19056796)
- the compound inhibits the reaction [IL1B protein results in increased expression of NOS2 mRNA] (PMID 24346509)
- the compound inhibits the reaction [IL1B protein results in increased expression of NOS2 protein] (PMID 24346509)
- the compound inhibits the reaction [IL1B protein results in increased expression of PTGS2 mRNA] (PMID 24346509)
- the compound inhibits the reaction [IL1B protein results in increased expression of PTGS2 protein] (PMID 24346509)
- the compound inhibits the reaction [IL1B protein results in increased phosphorylation of and affects the localization of RELA protein] (PMID 24346509)
- the compound inhibits the reaction [IL1B protein results in increased phosphorylation of and results in increased degradation of NFKBIA protein] (PMID 24346509)
- the compound inhibits the reaction [IL1B protein results in increased phosphorylation of MAPK8 protein] (PMID 19056796)
- the compound inhibits the reaction [IL1B protein results in increased secretion of IL6 protein] (PMID 24346509)
- the compound inhibits the reaction [IL1B protein results in increased secretion of MMP13 protein] (PMID 24346509)
- the compound inhibits the reaction [Lipopolysaccharides results in increased expression of IL1B mRNA] (PMID 28962083)
- the compound inhibits the reaction [Lipopolysaccharides results in increased expression of IL6 mRNA] (PMID 28962083)
- Ammonium Chloride inhibits the reaction [the compound results in decreased expression of ITGB1 protein] (PMID 28068557)
- the compound inhibits the reaction [Tetradecanoylphorbol Acetate results in increased activity of JUN protein] (PMID 20043135)
- [the compound co-treated with apatinib] results in decreased expression of KDR protein (PMID 33014856)
- the compound inhibits the reaction [[Dexamethasone co-treated with Insulin co-treated with Indomethacin co-treated with 1-Methyl-3-isobutylxanthine] results in increased expression of LPL mRNA] (PMID 34575692)
- Chloroquine inhibits the reaction [the compound results in increased expression of MAP1LC3B mRNA] (PMID 36299321)
- the compound inhibits the reaction [Tetradecanoylphorbol Acetate results in increased phosphorylation of MAPK1 protein] (PMID 20043135)
- the compound results in decreased expression of and results in decreased phosphorylation of MAPK1 protein (PMID 34858524)
- the compound inhibits the reaction [Tetradecanoylphorbol Acetate results in increased phosphorylation of MAPK3 protein] (PMID 20043135)
- the compound results in decreased expression of and results in decreased phosphorylation of MAPK3 protein (PMID 34858524)
- [Doxorubicin co-treated with the compound] results in decreased expression of MAPK8 protein (PMID 35186504)
- pyrazolanthrone inhibits the reaction [the compound results in increased phosphorylation of MAPK8 protein] (PMID 28099944)
- Chloroquine inhibits the reaction [the compound results in decreased activity of MMP2 protein] (PMID 36299321)
- Chloroquine inhibits the reaction [the compound results in decreased expression of MMP2 mRNA] (PMID 36299321)
- the compound results in decreased expression of and results in decreased activity of MMP2 protein (PMID 22246470)
- the compound inhibits the reaction [Lipopolysaccharides results in increased expression of MMP9 protein] (PMID 30269738)
- the compound inhibits the reaction [Tetradecanoylphorbol Acetate results in increased expression of and results in increased secretion of MMP9 protein] (PMID 20043135)
- the compound inhibits the reaction [Tetradecanoylphorbol Acetate results in increased expression of MMP9 mRNA] (PMID 20043135)
- the compound inhibits the reaction [TNF protein results in increased expression of MMP9 mRNA] (PMID 20564512)
- the compound inhibits the reaction [TNF protein results in increased expression of MMP9 protein] (PMID 20564512)
- the compound results in decreased expression of and results in decreased activity of MMP9 protein (PMID 22246470)
- [Doxorubicin co-treated with the compound] results in decreased expression of MMP9 protein (PMID 35186504)
- [the compound co-treated with Cisplatin] results in decreased phosphorylation of MTOR protein (PMID 33520990)
- [Doxorubicin co-treated with the compound] results in decreased expression of MYC protein (PMID 35186504)
- sirtinol inhibits the reaction [the compound results in increased expression of NANOG mRNA] (PMID 36881089)
- the compound inhibits the reaction [erastin results in decreased expression of NFE2L2 protein] (PMID 38014886)
- [Doxorubicin co-treated with the compound] results in decreased expression of NFKB1 protein (PMID 35186504)
- [immune checkpoint inhibitor BMS-1 co-treated with the compound] results in decreased expression of NFKB1 mRNA (PMID 39084503)
- immune checkpoint inhibitor BMS-1 promotes the reaction [the compound results in decreased expression of NFKB1 protein] (PMID 39084503)
- the compound inhibits the reaction [Lipopolysaccharides results in increased expression of NLRP3 mRNA] (PMID 28962083)
- [immune checkpoint inhibitor BMS-1 co-treated with the compound] results in decreased expression of NOD2 mRNA (PMID 39084503)
- [the compound co-treated with thymoquinone] results in decreased expression of NOTCH1 protein (PMID 35774120)
- the compound inhibits the reaction [Hydrogen Peroxide results in increased activity of PARP1 protein] (PMID 21607289)
- the compound results in increased expression of and results in increased secretion of PGF protein (PMID 34070360)
- sirtinol inhibits the reaction [the compound results in increased expression of POU5F1 mRNA] (PMID 36881089)
- the compound inhibits the reaction [[Dexamethasone co-treated with Insulin co-treated with Indomethacin co-treated with 1-Methyl-3-isobutylxanthine] results in increased expression of PPARG mRNA] (PMID 34575692)
- the compound inhibits the reaction [Lipopolysaccharides results in increased expression of PTGER4 mRNA] (PMID 30269738)
- the compound inhibits the reaction [Lipopolysaccharides results in increased expression of PTGS2 mRNA] (PMID 28962083, 30269738)
- the compound inhibits the reaction [Lipopolysaccharides results in increased expression of PTGS2 protein] (PMID 30269738)
- Ammonium Chloride inhibits the reaction [the compound results in decreased expression of PTK2 protein] (PMID 28068557)
- calyculin A inhibits the reaction [the compound results in decreased phosphorylation of PTK2 protein] (PMID 28068557)
- the compound results in decreased expression of and results in decreased phosphorylation of PTK2 protein (PMID 28068557)
- Okadaic Acid inhibits the reaction [the compound results in decreased phosphorylation of PTK2 protein] (PMID 28068557)
- Ammonium Chloride inhibits the reaction [the compound results in decreased expression of PXN protein] (PMID 28068557)
- the compound results in decreased expression of and results in decreased phosphorylation of PXN protein (PMID 28068557)
- [the compound co-treated with 4-methyl-N1-(3-phenylpropyl)benzene-1,2-diamine] results in decreased localization of RELA protein (PMID 31746344)
- the compound inhibits the reaction [TNF protein results in increased phosphorylation of RELA protein] (PMID 21607289)
- the compound results in decreased phosphorylation of and affects the localization of RELA protein (PMID 31746344)
- [the compound co-treated with immune checkpoint inhibitor BMS-1] results in increased expression of RIGI mRNA (PMID 39084503)
- [immune checkpoint inhibitor BMS-1 co-treated with the compound] results in decreased expression of RIPK2 mRNA (PMID 39084503)
- [the compound co-treated with Cisplatin] results in decreased phosphorylation of RPS6KB1 protein (PMID 33520990)
- the compound inhibits the reaction [pyrrolidine dithiocarbamic acid inhibits the reaction [[Dexamethasone co-treated with ascorbate-2-phosphate co-treated with beta-glycerophosphoric acid] results in increased expression of RUNX2 mRNA]] (PMID 34575692)
- [the compound co-treated with Cisplatin] results in decreased phosphorylation of S6K protein (PMID 33520990)
- sirtinol inhibits the reaction [the compound results in increased expression of SIRT1 mRNA] (PMID 36881089)
- the compound results in decreased expression of and results in decreased localization of SNAI1 protein (PMID 35774120)
- thymoquinone promotes the reaction [the compound results in decreased expression of SNAI1 protein] (PMID 35774120)
- the compound results in decreased expression of and results in decreased localization of SNAI2 protein (PMID 35774120)
- thymoquinone promotes the reaction [the compound results in decreased expression of SNAI2 protein] (PMID 35774120)
- sirtinol inhibits the reaction [the compound results in increased expression of SOX2 mRNA] (PMID 36881089)
- the compound inhibits the reaction [SP1 protein binds to TUBA1B promoter] (PMID 33948356)
- the compound inhibits the reaction [[SP1 protein binds to TUBA1B promoter] which results in decreased expression of SP1 protein] (PMID 33948356)
- the compound inhibits the reaction [[SP1 protein binds to TUBA1B promoter] which results in decreased expression of TUBA1B protein] (PMID 33948356)
- the compound inhibits the reaction [pyrrolidine dithiocarbamic acid inhibits the reaction [[Dexamethasone co-treated with ascorbate-2-phosphate co-treated with beta-glycerophosphoric acid] results in increased expression of SP7 mRNA]] (PMID 34575692)
- [immune checkpoint inhibitor BMS-1 co-treated with the compound] results in increased expression of STAT1 mRNA (PMID 39084503)
- immune checkpoint inhibitor BMS-1 promotes the reaction [the compound results in increased expression of STAT1 protein] (PMID 39084503)
- the compound results in decreased expression of and results in decreased phosphorylation of TERT protein (PMID 25282637)
- the compound results in increased expression of and results in increased secretion of TGFB1 protein (PMID 34070360)
- the compound inhibits the reaction [Lipopolysaccharides results in increased expression of TNF mRNA] (PMID 28962083)
- [Cisplatin co-treated with the compound] results in increased phosphorylation of TP53 protein (PMID 33520990)
- the compound results in decreased expression of and results in decreased localization of TWIST1 protein (PMID 35774120)
- [Doxorubicin co-treated with the compound] results in decreased expression of TWIST1 protein (PMID 35186504)
- thymoquinone promotes the reaction [the compound results in decreased expression of TWIST1 protein] (PMID 35774120)
- the compound inhibits the reaction [Lipopolysaccharides results in increased expression of VCAM1 mRNA] (PMID 21607289)
- [the compound co-treated with apatinib] results in decreased expression of VEGFA protein (PMID 33014856)
- the compound results in increased expression of and results in increased secretion of VEGFA protein (PMID 34070360)
- Acetylcysteine inhibits the reaction [the compound results in decreased expression of XIAP protein] (PMID 21310227)
- the compound results in decreased expression of and results in decreased localization of ZEB1 protein (PMID 35774120)
- [Doxorubicin co-treated with the compound] results in decreased expression of ZEB1 protein (PMID 35186504)
- thymoquinone promotes the reaction [the compound results in decreased expression of ZEB1 protein] (PMID 35774120)

Effects on cell and tissue processes:
- the compound results in increased actin filament network formation, in Skin, Fibroblasts (PMID 34070360)
- [the compound results in increased positive regulation of autophagy] which results in decreased aging, in Mesenchymal Stem Cells, Cell Line (PMID 36881089)
- the compound results in increased AMP-activated protein kinase activity, in Hep G2 Cells (PMID 24286368)
- the compound results in increased apoptotic chromosome condensation, in Stomach, Cell Line, Tumor (PMID 35732609)
- [the compound results in decreased vascular endothelial growth factor production] inhibits the reaction [AGT protein results in increased apoptotic process], in Aorta, Myocytes, Smooth Muscle (PMID 36731150)
- the compound results in increased apoptotic process, in MCF-7 Cells (PMID 30529626)
- the compound results in increased apoptotic process, in Breast, Cell Line, Tumor (PMID 30529626)
- the compound results in increased apoptotic process, in Brain, Cell Line, Tumor (PMID 39084503)
- [the compound results in increased cellular response to gamma radiation] which results in increased apoptotic process, in MCF-7 Cells (PMID 30529626)
- [the compound results in increased cellular response to gamma radiation] which results in increased apoptotic process, in Breast, Cell Line, Tumor (PMID 30529626)

Compound: cordycepin (MeSH C058120)
